Type: synthetic organic

Targets:
1. Plasmodium falciparum bifunctional farnesyl/geranylgeranyl diphosphate synthase (pEC50 6.6; plasmodium falciparum w2; PMID 29276048)
2. Plasmodium falciparum bifunctional farnesyl/geranylgeranyl diphosphate synthase (pEC50 6.7; plasmodium falciparum dd2; PMID 29276048)

Ligand: MMV019313